Clioquinol
Cricetulus griseus, Comparative Toxicogenomics Database, MeSH D007464

Interactions in context:
- [Clioquinol binds to Copper] which results in decreased expression of AKAP9 protein (PMID 18346929)
- 4-((3-bromophenyl)amino)-6,7-dimethoxyquinazoline inhibits the reaction [[Clioquinol binds to Copper] which results in increased degradation of APP protein modified form] (PMID 18346929)
- [Clioquinol binds to Copper] which results in increased degradation of APP protein modified form (PMID 18346929)
- [Clioquinol binds to Copper] which results in decreased expression of ATP1B3 protein (PMID 18346929)
- [Clioquinol binds to Copper] which results in decreased expression of ATRN protein (PMID 18346929)
- [Clioquinol binds to Copper] which results in decreased expression of CASP4 protein (PMID 18346929)
- [Clioquinol binds to Copper] which results in increased expression of CSE1L protein (PMID 18346929)
- 4-((3-bromophenyl)amino)-6,7-dimethoxyquinazoline inhibits the reaction [[Copper binds to Clioquinol] which results in increased phosphorylation of EGFR protein] (PMID 18346929)
- [4-((3-bromophenyl)amino)-6,7-dimethoxyquinazoline results in decreased activity of EGFR protein] results in decreased susceptibility to [Copper binds to Clioquinol] (PMID 18346929)
- [Clioquinol binds to Copper] which results in decreased expression of EGFR protein (PMID 18346929)
- [Clioquinol binds to Copper] which results in increased expression of FOS protein (PMID 18346929)
- [Clioquinol binds to Copper] which results in decreased expression of IFIT3 protein (PMID 18346929)
- [Clioquinol binds to Copper] which results in increased expression of ITGB1 protein (PMID 18346929)
- 2-(2-amino-3-methoxyphenyl)-4H-1-benzopyran-4-one inhibits the reaction [[Clioquinol binds to Copper] which results in increased phosphorylation of MAPK1 protein] (PMID 18346929)
- 4-((3-bromophenyl)amino)-6,7-dimethoxyquinazoline inhibits the reaction [[Clioquinol binds to Copper] which results in increased phosphorylation of MAPK1 protein] (PMID 18346929)
- [Clioquinol binds to Copper] which results in increased phosphorylation of MAPK1 protein (PMID 18346929)
- 4-((3-bromophenyl)amino)-6,7-dimethoxyquinazoline inhibits the reaction [[Clioquinol binds to Copper] which results in increased phosphorylation of MAPK3 protein] (PMID 18346929)
- [Clioquinol binds to Copper] which results in increased phosphorylation of MAPK3 protein (PMID 18346929)
- [Clioquinol binds to Copper] which results in decreased expression of NFATC2 protein (PMID 18346929)
- [Clioquinol binds to Copper] which results in decreased expression of NME1 protein (PMID 18346929)
- [Clioquinol binds to Copper] which results in increased expression of NUMA1 protein (PMID 18346929)
- [Clioquinol binds to Copper] which results in increased expression of TOP2A protein (PMID 18346929)
- [Clioquinol binds to Copper] which results in increased expression of TSNAX protein (PMID 18346929)
- [Clioquinol binds to Copper] which results in increased expression of WASF1 protein (PMID 18346929)
